Organism: Arabidopsis thaliana
Assembly: Heterotetramer

Components:
jasmonates (CHEBI:24937), 1 copy
zinc(2+) (CHEBI:29105), 3 copies
COI1 (Coronatine-insensitive protein 1, UniProt O04197), 1 copy
RBX1A (RING-box protein 1a, UniProt Q940X7), 1 copy
CUL1 (Cullin-1, UniProt Q94AH6), 1 copy
ASK13 (SKP1-like protein 13, UniProt Q9M1X5), 1 copy

EC: 2.3.2.27
Evidence: biological system reconstruction evidence based on inference from background scientific knowledge used in manual assertion (ECO:0005547)
References: PMID 20927106, PMID 21554755

Complex: SCF(COI1) ubiquitin ligase complex, variant CUL1-RBX1A-ASK13
Complex Portal accession: CPX-1440
Also called: CRL1 complex; SCF-COI1 ubiquitin-ligase complex; Cullin-RING Ligase 1 complex; Cullin-RING ubiquitin Ligase 1 complex; Cullin-Really Interesting New Gene E3 Ligase 1; Cullin-RING E3 ubiquitin ligase 1

SCF(COI1) is a member of the SCF (Skp1-Cullin-F-box) E3 ubiquitin ligase family, which catalyse the last step of ubiquitination cascade, promoting transfer of ubiquitin from an E2 enzyme to form a covalent bond with a substrate lysine. It perceives jasmonate signal and degrades Jasmonate ZIM Domain (JAZ) proteins, which repress the transcription factor MYC2 (Q39204) that binds to cis-acting elements of jasmonate response genes.

Properties: CUL1 is rigid and elongated and functions as a scaffold in the complex. ASK13 binds to the N-terminal Cullin repeat region 1 of CUL1 (CR1) and acts as an adapter recruiting the F-box protein COI1 which binds jasmonate and the substrate JAZ proteins. RBX1A binds to the C-terminal cullin-homology domain of CUL1 (CH) and recruits the E2 enzyme. N-terminal tri-helical F-box motif of COI1 binds to ASK13 via its C-terminal horseshoe-shaped solenoid domain formed by 18 tandem leucine-rich repeats (LRR). The top surface of the COI1 LRR domain has three long intra-repeat loops (loop-2, loop-12 and loop-14) that are involved in hormone and polypeptide substrate binding. The short Glu200-Val220 sequence of JAZ family protein TIFY10A (Q9LMA8) functions as the JAZ1 degron. Inositol pentakisphosphate functions as a cofactor of COI1 and potentiates jasmonate perception by the complex.

Gene Ontology: jasmonic acid mediated signaling pathway (GO:0009867); response to jasmonic acid (GO:0009753); SCF ubiquitin ligase complex (GO:0019005)